Astaxanthin attenuates hepatic damage and mitochondrial dysfunction in non‐alcoholic fatty liver disease by up‐regulating the FGF21/PGC‐1A pathway
Astaxanthin attenuates hepatic damage and mitochondrial dysfunction in non‐alcoholic fatty liver disease by up‐regulating the FGF21/PGC‐1α pathway. Liwei Wu, et al. Br J Pharmacol. 2020 Aug;177(16):3760-3777. PMC7393201, F7

Mechanisms underlying our results. Astaxanthin (Ax) decreased the severity of experimental steatohepatitis via mechanisms likely to involve the up‐regulation of FGF21/PGC‐1α. Treatment with astaxanthin substantially ameliorated mitochondrial biogenesis and functionality by restoring the OXPHOS complexes and ATP levels, which reduced ROS production and increased the mtDNA copy number. Thus, astaxanthin alleviated inflammation, cell apoptosis and fibrosis induced by lipid overload

Text mining of the figure suggests these Homo sapiens genes: KLB, FGF21, FGFR1, BAX, IL1B, TGFBI
Text mining of the figure suggests these Mus musculus genes: Klb, Fgf21, Fgfr1, Bax, Tgfbi
